MNXR156353: 3HIBUPGLUC Sitr

Reaction: 3-hydroxy S-ibuprofen-glucuronide (MNXM1091805) [side 1] = 3-hydroxy S-ibuprofen-glucuronide (MNXM1091805) [side 2]
Mass and charge balanced. Transport between compartments.

The same reaction in each source database:
- BiGG 3HIBUPGLUC_Sitr (3HIBUPGLUC Sitr): 3-hydroxy S-ibuprofen-glucuronide [cytosol] = 3-hydroxy S-ibuprofen-glucuronide [endoplasmic reticulum]
- BiGG 3HIBUPGLUC_Sthv (Release of 3-hydroxy S-ibuprofen-glucuronide into hepatic vein): 3-hydroxy S-ibuprofen-glucuronide [extracellular] = 3-hydroxy S-ibuprofen-glucuronide [cytosol]
- BiGG EX_3hibupglu__S_e (Exchange reaction for 3-hydroxy S-ibuprofen-glucuronide in hepatic vein): 3-hydroxy S-ibuprofen-glucuronide [model boundary] = 3-hydroxy S-ibuprofen-glucuronide [extracellular]
